LPS lipid A biosynthesis in Staphylococcus aureus (strain COL)

Class: Bacterial outer membrane biogenesis

Member: Bifunctional protein GlmU, gene glmU (SACOL0543), UniProt Q5HIH6, EC 2.7.7.23, 2.3.1.157
  alpha-D-glucosamine 1-phosphate + acetyl-CoA = N-acetyl-alpha-D-glucosamine 1-phosphate + CoA + H(+) [RHEA:13725]
  N-acetyl-alpha-D-glucosamine 1-phosphate + UTP + H(+) = UDP-N-acetyl-alpha-D-glucosamine + diphosphate [RHEA:13509]
  Cofactors: Mg(2+)
  Location: Cytoplasm
  Function: Catalyzes the last two sequential reactions in the de novo biosynthetic pathway for UDP-N-acetylglucosamine (UDP-GlcNAc). The C-terminal domain catalyzes the transfer of acetyl group from acetyl coenzyme A to glucosamine-1-phosphate (GlcN-1-P) to produce N-acetylglucosamine-1-phosphate (GlcNAc-1-P), which is converted into UDP-GlcNAc by the transfer of uridine 5-monophosphate (from uridine 5-triphosphate), a reaction catalyzed by the N-terminal domain.
  Evidence for the pathway: by sequence model
